RAB5B
Type: protein
Organism: Homo sapiens
Identifier: P61020
Protein name: Ras-related protein Rab-5B

Curated causal relations that act on it:
LRRK2 (Leucine-rich repeat serine/threonine-protein kinase 2) up-regulates the activity of RAB5B by phosphorylation at Thr6 (tARPNGQP).
  Evidence (PMID 25605758; Homo sapiens, HeLa cell): Using recombinant proteins, we show here that LRRK2 phosphorylates Rab5b at its Thr6 residue in in vitro kinase assays with mass spectrophotometry analysis. Phosphorylation of Rab5b by LRRK2 on the threonine residue was confirmed by western analysis using cells stably expressing LRRK2 G2019S. The phosphomimetic T6D mutant exhibited stronger GTPase activity than that of the wild-type Rab5b. In addition, phosphorylation of Rab5b by LRRK2 also exhibited GTPase activity stronger than that of the unphosphorylated Rab5b protein.

LYST (Lysosomal-trafficking regulator) down-regulates the activity of RAB5B by binding.
  Evidence (PMID 33725482; Drosophila melanogaster): Mauve interacts with Rab5, Msps, and gamma-tubulin Mauve/LYST opposes Rab5, which promotes vesicle fusion affecting PCM recruitment

CDK1 (Cyclin-dependent kinase 1) acts, with unknown effect, on RAB5B by phosphorylation at Ser123 (KELQRQAsPSIVIAL).
  Evidence (PMID 10403367; Homo sapiens): Cdc2 kinase preferentially phosphorylates ser-123 of rab5b. More work will be required to establish how phosphorylation of the three rab5 isoforms influences their function in the endocytic pathway